Candidate Homo sapiens genes, from OCR of the figure and alias matching: PFKFB3, OGT, HK2, GLI2, BCAR4, FOXC2

Caption: A simplified illustration of YAP/TAZ and glycolysis. (a). Glycolysis upregulates the activity of PFK1 (phosphofructokinase) to promote YAP/TAZ transcriptional cooperation with TEAD factors, and form a PFK1-TEAD1-YAP/TAZ complex in cells nucleus. (b). Glycolysis activates YAP through the HBP (hexosamine biosynthesis pathway). YAP is O-GlcNAcylated by OGT (O-linked b-N-acetylglucosamine transferase). O-GlcNAcylation of YAP promotes its nuclear translocation and transcriptional activity. (c). MG (Methylglyoxal), a side-product of glycolysis, promotes YAP transcriptional cooperation with TEAD factors by reducing the binding of HSP90 and LATS1 and inhibiting LATS1 activity. (d). YAP-TEAD binds with the GLUT3 promoter to directly regulate the transcription of GLUT3 and then promotes glycolysis in tumor cells. (e). FOXC2 (forkhead box protein C2) interacts with YAP and TEAD in cells nucleus to activate YAP, and then the activation of YAP upregulates the expression of HK2 to promote cells glycolysis. (f) YAP-TEAD directly binds with the two site (GGAATT/GGAATC) in the promoter region of lncRNA BCAR4 to upregulate the expression and transcriptional activity of HK2 and PFKFB3 to promote cells glycolysis
Paper: The role of YAP/TAZ activity in cancer metabolic reprogramming. Xiaodong Zhang, et al. Mol Cancer. 2018;17:134. PMC6122186, F2
Pathway figure: Simplified illustration of YAP/TAZ and glycolysis
